ZHU_COLD_TOLERANCE_HOS15_DN
Arabidopsis thaliana, PlantGSEA

Genes with decreased expression levels in hos15 determined by Affymetrix microarray

Collection: other

Genes (27):
AT1G07450 AT1G10585 AT1G14250 AT1G27540 AT1G60590 AT1G62510 AT1G76530 AT2G41990 AT3G13650 AT3G15720 AT3G28220 AT3G28270 AT3G62460 AT4G12980 AT5G44050 AT5G50740 ChlAKR ERF73 GSTF12 HOS15 LEA7 LOG1 PWD scpl46 TAR2
VSP1 XTH15
